Complex: 6-phosphofructokinase, M4 homotetramer
Organism: Homo sapiens
Complex Portal accession: CPX-1997
Also called: Phosphofructokinase, muscle-type homotetramer; PFK-M4; 6-phosphofructokinase; phosphofructokinase; phosphohexokinase; 6PF-1-K; Pfk-1; PFK
Assembly: Homotetramer

Catalyzes the phosphorylation of fructose 6-phosphate to fructose 1,6-bisphosphate in the presence of MgATP, the first irreversible step for glycolysis. Predominant form in skeletal muscle.

Properties: Km vs fructose bisphosphate=2.0mM when [ATP]=2.0mM. Inhibited by ATP and citrate; activated by glucose 1,6 diphosphate.

Gene Ontology: 6-phosphofructokinase complex (GO:0005945); 6-phosphofructokinase activity (GO:0003872); glycolytic process (GO:0006096)

Components:
- PFKM (ATP-dependent 6-phosphofructokinase, muscle type, UniProt P08237), 4 copies

Disease: Glycogen storage disease VII (GSD-VII; also known as Tarui disease) [MONDO:0009295]: characterized by exercise intolerance with associated nausea and vomiting.
EC: 2.7.1.11
Rhea reactions: RHEA:16109
Reactome: R-HSA-71483
PDB structures: 4OMT
Evidence: physical interaction evidence used in manual assertion (ECO:0000353); intact:EBI-514822
References: PMID 11949936, PMID 24817713